One subsystem of OptFlux repository model iOD907, a genome-scale metabolic model of Kluyveromyces lactis NRRL Y-1140: 2 reactions and 2 genes.

1. R00351 C4 (Acetyl-CoA+H2O+Oxaloacetate=>Citrate+CoA), EC 2.3.3.1
   C00001 H2O + C00024 Acetyl-CoA + C00036 Oxaloacetate -> C00158 Citrate + C00010 CoA  (mitochondrial)
   Genes: CIT1_KLULA_KLLA0F12760g or CIT3_KLULA_KLLA0E14235g

2. R00351 C3 (Acetyl-CoA+H2O+Oxaloacetate=>Citrate+CoA), EC 2.3.3.1
   C00001 H2O + C00024 Acetyl-CoA + C00036 Oxaloacetate -> C00158 Citrate + C00010 CoA  (cytoplasmic)
   Genes: CIT1_KLULA_KLLA0F12760g or CIT3_KLULA_KLLA0E14235g

Genes: CIT1_KLULA_KLLA0F12760g, CIT3_KLULA_KLLA0E14235g

Subsystem: Citrate cycle (TCA cycle) and Glyoxylate and dicarboxylate metabolism